Reaction: H(+) + 3'-azido-3'-deoxythymidine 5'-phosphate + ADP = ATP + zidovudine
Mass and charge balanced.

The same reaction in each source database:
- SABIO-RK: ATP + Zidovudine = ADP + 3'-Azido-3'-deoxythymidine 5'-phosphate

Names: thymidine kinase
EC numbers: 2.7.1.21 (thymidine kinase)
Source identifiers: SABIO-RK 8131
MetaNetX MNXR133709
